Biotin biosynthesis in Chlorobium luteolum (strain DSM 273 / BCRC 81028 / 2530) (Pelodictyon luteolum)

Class: Cofactor biosynthesis

Member: Malonyl-[acyl-carrier protein] O-methyltransferase, gene bioC (Plut_2067), UniProt Q3B172, EC 2.1.1.197
  malonyl-[ACP] + S-adenosyl-L-methionine = malonyl-[ACP] methyl ester + S-adenosyl-L-homocysteine [RHEA:17105]
  Evidence for the pathway: by sequence model

Sub-pathway: biotin from 7,8-diaminononanoate
Step 2 of 2: Biotin synthase, gene bioB (Plut_2070), UniProt Q3B169, EC 2.8.1.6
  (4R,5S)-dethiobiotin + (sulfur carrier)-SH + 2 reduced [2Fe-2S]-[ferredoxin] + 2 S-adenosyl-L-methionine = (sulfur carrier)-H + biotin + 2 5'-deoxyadenosine + 2 L-methionine + 2 oxidized [2Fe-2S]-[ferredoxin] [RHEA:22060]
  Cofactors: [4Fe-4S] cluster, [2Fe-2S] cluster
  Evidence for the pathway: by sequence model
